EC 1.14.19.76: flavone synthase II (BRENDA)
Synonyms: AFNS2, CYP93B16, CYP93B2, CYP93G1, CYP93G2, cytochrome P450 93G1, DvFNS, flavone synthase II, FNS II, FNSII, OsFNSII, sb02g000220, SbFNSII, TFNS5
MetaCyc pathways: isoflavonoid biosynthesis II; luteolin biosynthesis; salvigenin biosynthesis; tricin biosynthesis

Protein:
- Torenia hybrid cultivar [Ueyama 2002]
- L. Moench, cultivars SC748-5 and BTx623; Sorghum bicolor [Du 2010]
- AFNS2 (Q9SSX5) (cultivar Yellow Butterfly); Antirrhinum majus [Akashi 1999]
- CYP93B16 (D3U591); Glycine max [Fliegmann 2010]
- CYP93B2 (Q9XGT9); Gerbera hybrid cultivar [Martens 1998, Martens 1999]
- CYP93G1 (Q0JFI2) (subsp. japonica); Oryza sativa [Lam 2014, Lam 2017]
- SORBI_3002G000400 (C5X6I4); Sorghum bicolor M36001 [Mizuno 2016]
- SORBI_3002G000400 (C5X6I4) (SORBI_3002G000400 (C5X6I4): sorghum M36001 with light brown injured leaves); Sorghum bicolor, Sorghum bicolor L. Moench [Mizuno 2016]
- TFNS5 (Q9SSX4) (cultivar Summerwave Blue); Torenia fournieri [Akashi 1999]

Natural substrates and products:
- eriodictyol + [reduced NADPH-hemoprotein reductase] + O2 -> luteolin + [oxidized NADPH-hemoprotein reductase] + 2 H2O; Glycine max, Antirrhinum majus, Torenia fournieri [Fliegmann 2010, Akashi 1999]
- eriodictyol + [reduced NADPH-hemoprotein reductase] + O2 -> luteolin + [oxidized NADPH-hemoprotein reductase] + 2 H2O (the enzyme channels flavanones to the biosynthesis of tricin O-linked conjugates); Oryza sativa [Lam 2014]
- eriodictyol + [reduced NADPH-hemoprotein reductase] + O2 -> luteolin + [oxidized NADPH-hemoprotein reductase] + 2 H2O (the enzyme is involved in the biosynthesis of flavones from flavanones); Sorghum bicolor [Du 2010]
- liquiritigenin + [reduced NADPH-hemoprotein reductase] + O2 -> 7,4'-dihydroxyflavone + [oxidized NADPH-hemoprotein reductase] + 2 H2O; Glycine max, Antirrhinum majus, Torenia fournieri [Fliegmann 2010, Akashi 1999]
- naringenin + [reduced NADPH-hemoprotein reductase] + O2 -> apigenin + [oxidized NADPH-hemoprotein reductase] + 2 H2O; Glycine max, Antirrhinum majus, Torenia fournieri [Fliegmann 2010, Akashi 1999]
- naringenin + [reduced NADPH-hemoprotein reductase] + O2 -> apigenin + [oxidized NADPH-hemoprotein reductase] + 2 H2O (the enzyme channels flavanones to the biosynthesis of tricin O-linked conjugates); Oryza sativa [Lam 2014]
- naringenin + [reduced NADPH-hemoprotein reductase] + O2 -> apigenin + [oxidized NADPH-hemoprotein reductase] + 2 H2O (the enzyme is involved in the biosynthesis of flavones from flavanones); Sorghum bicolor [Du 2010]

Substrates and products:
- eriodictyol + [reduced NADPH-hemoprotein reductase] + O2 -> luteolin + [oxidized NADPH-hemoprotein reductase] + 2 H2O; Sorghum bicolor, Gerbera hybrid cultivar, Oryza sativa [Du 2010, Martens 1998, Lam 2014]
- eriodictyol + [reduced NADPH-hemoprotein reductase] + O2 -> luteolin + [oxidized NADPH-hemoprotein reductase] + 2 H2O (the enzymatic reaction of FNS II is stereoselective, favouring the (S)-enantiomer over the (R)-enantiomer); Glycine max [Fliegmann 2010]
- liquiritigenin + [reduced NADPH-hemoprotein reductase] + O2 -> 7,4'-dihydroxyflavone + [oxidized NADPH-hemoprotein reductase] + 2 H2O (the enzymatic reaction of FNS II is stereoselective, favouring the (S)-enantiomer over the (R)-enantiomer); Glycine max [Fliegmann 2010]
- naringenin + [reduced NADPH-hemoprotein reductase] + O2 -> apigenin + [oxidized NADPH-hemoprotein reductase] + 2 H2O; Sorghum bicolor, Gerbera hybrid cultivar, Oryza sativa [Du 2010, Martens 1998, Lam 2014]
- naringenin + [reduced NADPH-hemoprotein reductase] + O2 -> apigenin + [oxidized NADPH-hemoprotein reductase] + 2 H2O (the enzymatic reaction of FNS II is stereoselective, favouring the (S)-enantiomer over the (R)-enantiomer); Glycine max [Fliegmann 2010]

Cofactors:
- cytochrome P-450 (heme-thiolate protein); Sorghum bicolor, Glycine max, Antirrhinum majus, Torenia fournieri, Gerbera hybrid cultivar, Oryza sativa, Torenia hybrid cultivar [Mizuno 2016, Du 2010, Fliegmann 2010, Akashi 1999, Martens 1999, Lam 2014, Ueyama 2002]
- NADPH (the reaction required NADPH as cofactor); Gerbera hybrid cultivar [Martens 1998]

Inhibitors (-):
- Ancymidol (0.05 mM, 60% loss of activity); Gerbera hybrid cultivar [Martens 1998]
- chloromercuribenzoate (0.1 mM, 22% loss of activity); Gerbera hybrid cultivar [Martens 1998]
- diethyl dicarbonate (0.5 mM, 33% loss of activity); Gerbera hybrid cultivar [Martens 1998]
- Diethyl dithiocarbamate (2 mM, 7% loss of activity); Gerbera hybrid cultivar [Martens 1998]
- EDTA (2 mM, 7% koss of activity); Gerbera hybrid cultivar [Martens 1998]
- Fe2+ (2 mM, 91% loss of activity); Gerbera hybrid cultivar [Martens 1998]
- Fe3+ (2 mM, 67% loss of activity); Gerbera hybrid cultivar [Martens 1998]
- KCN (5 mM, 42% loss of activity); Gerbera hybrid cultivar [Martens 1998]
- ketoconazol (0.05 mM, 72% loss of activity); Gerbera hybrid cultivar [Martens 1998]

KM:
- 0.0015 mM for eriodictyol (pH 8.0, 30°C); Oryza sativa [Lam 2014]
- 0.0018 mM for eriodictyol (pH 7.9, 25°C); Glycine max [Fliegmann 2010]
- 0.0025 mM for naringenin (pH 7.9, 25°C); Glycine max [Fliegmann 2010]
- 0.0032 mM for naringenin (pH 8.0, 30°C); Oryza sativa [Lam 2014]
- 0.0042 mM for liquiritigenin (pH 7.9, 25°C); Glycine max [Fliegmann 2010]

Function:
- evolution (phylogenetic analyses of the subfamily of plant CYP93B enzymes indicate the evolution of a gene encoding a flavone synthase which originally catalyzes the direct conversion of flavanones into flavones, via early gene duplication into a less efficient enzyme with an altered catalytic mechanism. Ultimately, this allows the evolution of the legume-specific isoflavonoid synthase activity); Glycine max [Fliegmann 2010]
- malfunction (the lignin of the fnsII mutant is completely devoid of tricin, indicating that FNSII activity is essential for the deposition of tricin-bound lignin in rice cell walls. The mutant also shows substantially reduced lignin content with decreased syringyl/guaiacyl lignin unit composition. The loss of tricin in the mutant lignin appears to be partially compensated by incorporating naringenin, which is a preferred substrate of OsFNSII. The fnsII mutant is further revealed to have enhanced enzymatic saccharification efficiency, suggesting that the cell wall recalcitrance of grass biomass may be reduced through the manipulation of the flavonoid monomer supply for lignification); Oryza sativa [Lam 2017]
- metabolism (expression of FNSII is related to the synthesis of flavones (apigenin and luteolin). The enzyme is associated with colors in tan-colored injured leaves in sorghum); Sorghum bicolor [Mizuno 2016]
- metabolism (the dark or light brown color variation in injured leaves of sorghums is associated with the gene expression of flavone synthase II and flavonoid 3'-hydroxylase. Flavone synthase II pathway is activated to synthesize flavones (apigenin and luteolin) and the expression level of flavonoid 3'-hydroxylase changes the balance of apigenin and luteolin. Expression of flavone synthase II is related to the synthesis of flavones (apigenin and luteolin) and the expression level of flavonoid 3'-hydroxylase is related to the balance of apigenin and luteolin. Expression of flavone synthase II and flavonoid 3'-hydroxylase is thus associated with dark or light brown coloration in tan-colored injured leaves of sorghum. Expression of both flavone synthase II and flavonoid 3'-hydroxylase leads to the synthesis of apigenin and luteolin in Sorghum bicolor #7); Sorghum bicolor [Mizuno 2016]
- metabolism (the enzyme channels flavanones to the biosynthesis of tricin O-linked conjugates); Oryza sativa [Lam 2014]
- metabolism (the enzyme is involved in the biosynthesis of flavones from flavanones); Sorghum bicolor [Du 2010]
- metabolism (the enzyme is involved in the flavonoid pathway and is responsible for flavone formation); Gerbera hybrid cultivar [Martens 1999]
- metabolism (the enzyme plays an essential role in tricin lignification in the cell wall); Oryza sativa [Lam 2017]
- physiological function (expression of flavone synthase II and flavonoid 3'-monooxygenase is associated with dark or light brown coloration in tan-colored injured leaves of sorghum); Sorghum bicolor [Mizuno 2016]
- physiological function (the enzyme plays an important role in torenia flower color); Torenia hybrid cultivar [Ueyama 2002]

Expression:
- up-regulated (differentially expressed genes before and after cutting stress are identified by using RNA sequencing. Expression of only flavone synthase II (FNSII) leads to the synthesis of apigenin in sorghum M36001 with light brown injured leaves. Expression of FNSII is related to the synthesis of flavones (apigenin and luteolin)); Sorghum bicolor [Mizuno 2016]
- up-regulated (induced by coronalon and by 12-oxo-phytodienoic acid. Jasmonic acid at a concentration of 0.1 mM is a comparatively weak inductor); Glycine max [Fliegmann 2010]

Localisation:
- membrane (bound to); Glycine max [Fliegmann 2010]
- microsome; Gerbera hybrid cultivar [Martens 1998]

Source tissue:
- flower; Torenia hybrid cultivar [Ueyama 2002]
- flower (flavone synthase II activity is detectable only in flower extracts of genotypes with dominant wild-type alleles at the locus Fns, but not in lines with recessive alleles (fns fns)); Gerbera hybrid cultivar [Martens 1998]
- leaf; Sorghum bicolor, Torenia hybrid cultivar [Mizuno 2016, Ueyama 2002]
- leaf (vegetative stage); Oryza sativa [Lam 2017]
- petal; Antirrhinum majus, Torenia fournieri [Akashi 1999]
- petal (genes are expressed from the early stage of petal development); Torenia hybrid cultivar [Ueyama 2002]
- stem; Oryza sativa [Lam 2017]

pH optimum:
- 7.5; Gerbera hybrid cultivar [Martens 1998]
- 7.9; Glycine max [Fliegmann 2010]
- 8 (substrate: naringenin); Oryza sativa [Lam 2014]

Temperature optimum:
- 25 °C; Glycine max [Fliegmann 2010]
- 30 °C (substrate: naringenin); Oryza sativa [Lam 2014]

Cloning:
- CYP93G1 is placed under the control of the cauliflower mosaic virus 35S promoter and transformed into the Arabidopsis transparent testa6 (tt6) mutant. Transgenic expression of CYP93G1 in Arabidopsis thaliana results in the accumulation of different flavone O-glycosides, which are not naturally present in cruciferous plants; Oryza sativa [Lam 2014]
- expression in Saccharomyces cerevisiae; Glycine max, Antirrhinum majus, Torenia fournieri, Gerbera hybrid cultivar [Fliegmann 2010, Akashi 1999, Martens 1999]

Names used:
- AFNS2; Antirrhinum majus [Akashi 1999]
- CYP93B16; Glycine max [Fliegmann 2010]
- CYP93B2; Gerbera hybrid cultivar [Martens 1999]
- CYP93G2; Oryza sativa [Lam 2014]
- cytochrome P450 93G1; Oryza sativa [Lam 2014, Lam 2017]
- flavone synthase II; Sorghum bicolor, Gerbera hybrid cultivar, Oryza sativa [Mizuno 2016, Du 2010, Martens 1999, Lam 2017]
- FNS II; Glycine max [Fliegmann 2010]
- FNSII; Sorghum bicolor, Torenia hybrid cultivar [Mizuno 2016, Ueyama 2002]
- OsFNSII; Oryza sativa [Lam 2017]
- sb02g000220; Sorghum bicolor [Mizuno 2016]
- SbFNSII; Sorghum bicolor [Du 2010]
- TFNS5; Torenia fournieri [Akashi 1999]

References:
[Mizuno 2016] Mizuno, H.; Yazawa, T.; Kasuga, S.; Sawada, Y.; Kanamori, H.; Ogo, Y.; Hirai, M.Y.; Matsumoto, T.; Kawahigashi, H. Expression of flavone synthase II and flavonoid 3-hydroxylase is associated with color Variation in tan-colored injured leaves of Sorghum (2016), Front. Plant Sci., 7, 1718 .
[Du 2010] Du, Y.; Chu, H.; Wang, M.; Chu, I.K.; Lo, C. Identification of flavone phytoalexins and a pathogen-inducible flavone synthase II gene (SbFNSII) in sorghum (2010), J. Exp. Bot., 61, 983-994 .
[Martens 1998] Martens, S.; Forkmann, G. Genetic control of flavone synthase II activity in flowers of Gerbera hybrids (1998), Phytochemistry, 49, 1953-1958 .
[Fliegmann 2010] Fliegmann, J.; Furtwaengler, K.; Malterer, G.; Cantarello, C.; Schueler, G.; Ebel, J.; Mithoefer, A. Flavone synthase II (CYP93B16) from soybean (Glycine max L.) (2010), Phytochemistry, 71, 508-514 .
[Akashi 1999] Akashi, T.; Fukuchi-Mizutani, M.; Aoki, T.; Ueyama, Y.; Yonekura-Sakakibara, K.; Tanaka, Y.; Kusumi, T.; Ayabe, S. Molecular cloning and biochemical characterization of a novel cytochrome P450, flavone synthase II, that catalyzes direct conversion of flavanones to flavones (1999), Plant Cell Physiol., 40, 1182-1186 .
[Martens 1999] Martens, S.; Forkmann, G. Cloning and expression of flavone synthase II from Gerbera hybrids (1999), Plant J., 20, 611-618 .
[Lam 2014] Lam, P.Y.; Zhu, F.Y.; Chan, W.L.; Liu, H.; Lo, C. Cytochrome P450 93G1 is a flavone synthase II that channels flavanones to the biosynthesis of tricin O-linked conjugates in rice (2014), Plant Physiol., 165, 1315-1327 .
[Lam 2017] Lam, P.Y.; Tobimatsu, Y.; Takeda, Y.; Suzuki, S.; Yamamura, M.; Umezawa, T.; Lo, C. Disrupting Flavone Synthase II Alters Lignin and Improves Biomass Digestibility (2017), Plant Physiol., 174, 972-985 .
[Ueyama 2002] Ueyama, Y.; Suzuki, K.; Fukuchi-Mizutani, M.; Fukui, Y.; Miyazaki, K.; Ohkawa, H.; Kusumi, T.; Tanaka, Y. Molecular and biochemical characterization of torenia flavonoid 3'-hydroxylase and flavone synthase II and modification of flower color by modulating the expression of these genes (2002), Plant Sci., 163, 253-263 .